Organism: Escherichia coli O6:H1 (strain CFT073 / ATCC 700928 / UPEC)

Sub-pathway: dUMP from dCTP (dUTP route)
Step 1 of 2: dCTP deaminase, gene dcd (c2592), UniProt P63901, EC 3.5.4.13
  dCTP + H2O + H(+) = dUTP + NH4(+) [RHEA:22680]
  Function: Catalyzes the deamination of dCTP to dUTP.
  Evidence for the pathway: by sequence model
Step 2 of 2: Deoxyuridine 5'-triphosphate nucleotidohydrolase, gene dut (c4464), UniProt P64006, EC 3.6.1.23
  dUTP + H2O = dUMP + diphosphate + H(+) [RHEA:10248]
  Cofactors: Mg(2+)
  Function: This enzyme is involved in nucleotide metabolism: it produces dUMP, the immediate precursor of thymidine nucleotides and it decreases the intracellular concentration of dUTP so that uracil cannot be incorporated into DNA.
  Evidence for the pathway: by sequence model

Pathway: dUMP biosynthesis (pyrimidine metabolism) in Escherichia coli O6:H1 (strain CFT073 / ATCC 700928 / UPEC).
